Curated chemical-gene interactions, Comparative Toxicogenomics Database
Organism: Mus musculus

Interactions in context:
- Nicotinamide Mononucleotide inhibits the reaction [[the compound results in increased abundance of Uranium] which results in increased expression of BAX mRNA] (PMID 40372707)
- Nicotinamide Mononucleotide inhibits the reaction [[the compound results in increased abundance of Uranium] which results in increased expression of BAX protein] (PMID 40372707)
- [the compound results in increased abundance of Uranium] which results in increased expression of BAX mRNA (PMID 40372707)
- [the compound results in increased abundance of Uranium] which results in increased expression of BAX protein (PMID 40372707)
- Nicotinamide Mononucleotide inhibits the reaction [[the compound results in increased abundance of Uranium] which results in decreased expression of BCL2 mRNA] (PMID 40372707)
- Nicotinamide Mononucleotide inhibits the reaction [[the compound results in increased abundance of Uranium] which results in decreased expression of BCL2 protein] (PMID 40372707)
- [the compound results in increased abundance of Uranium] which results in decreased expression of BCL2 mRNA (PMID 40372707)
- [the compound results in increased abundance of Uranium] which results in decreased expression of BCL2 protein (PMID 40372707)
- Nicotinamide Mononucleotide inhibits the reaction [[the compound results in increased abundance of Uranium] which results in decreased expression of GJA1 mRNA] (PMID 40372707)
- Nicotinamide Mononucleotide inhibits the reaction [[the compound results in increased abundance of Uranium] which results in decreased expression of GJA1 protein] (PMID 40372707)
- [the compound results in increased abundance of Uranium] which results in decreased expression of GJA1 mRNA (PMID 40372707)
- [the compound results in increased abundance of Uranium] which results in decreased expression of GJA1 protein (PMID 40372707)
- Nicotinamide Mononucleotide inhibits the reaction [[the compound results in increased abundance of Uranium] which results in decreased expression of OCLN mRNA] (PMID 40372707)
- Nicotinamide Mononucleotide inhibits the reaction [[the compound results in increased abundance of Uranium] which results in decreased expression of OCLN protein] (PMID 40372707)
- [the compound results in increased abundance of Uranium] which results in decreased expression of OCLN mRNA (PMID 40372707)
- [the compound results in increased abundance of Uranium] which results in decreased expression of OCLN protein (PMID 40372707)
- Nicotinamide Mononucleotide inhibits the reaction [[the compound results in increased abundance of Uranium] which results in decreased expression of SHBG mRNA] (PMID 40372707)
- Nicotinamide Mononucleotide inhibits the reaction [[the compound results in increased abundance of Uranium] which results in decreased expression of SHBG protein] (PMID 40372707)
- [the compound results in increased abundance of Uranium] which results in decreased expression of SHBG mRNA (PMID 40372707)
- [the compound results in increased abundance of Uranium] which results in decreased expression of SHBG protein (PMID 40372707)

Compound: uranyl acetate (MeSH C005460)
